UDP-2-hydroxyoctadecanoyl-D-glucosamine (cpd16111) in ModelSEED biochemistry

BiGG u2hga_HP

Formed in:
- UDP-glucosamine + R-3-Hydroxyoctadecanoyl-acyl-carrierprotein- <=> ACP + UDP-2-hydroxyoctadecanoyl-D-glucosamine (rxn10913)
Consumed in:
- Octadecanoyl-ACP + UDP-2-hydroxyoctadecanoyl-D-glucosamine <=> ACP + u2ga-HP (rxn10969)